XPNPEP3 (X-prolyl aminopeptidase (aminopeptidase P) 3, putative)
Signalling relations curated in SPIKE. Organism: Homo sapiens.

- Upstream: MYC activates (+) XPNPEP3 by transcription regulation. MYC putative target genes [Zeller 2006, PMID 17093053]
- Interacts with: CFTR (Y2H) [PMID 17145710]; TNFRSF1B (IP) [PMID 14743216]